MNXR200817: reaction in the MetaNetX namespace

Reaction: S-adenosyl-L-homocysteine + 3 CO2 + 4 CoA + 3-methylorsellinate = acetyl-CoA + 3 malonyl-CoA + S-adenosyl-L-methionine + H(+)
Mass and charge balanced.
EC numbers: 2.3.1

The same reaction in each source database:
- MetaCyc RXN-22745: acetyl-CoA + 3 malonyl-CoA + S-adenosyl-L-methionine + H+ => 3-methylorsellinate + 4 coenzyme A + 3 CO2 + S-adenosyl-L-homocysteine
- Rhea 64500: 3 malonyl-CoA + acetyl-CoA + S-adenosyl-L-methionine + H(+) = 3-methylorsellinate + S-adenosyl-L-homocysteine + 3 CO2 + 4 CoA
